SynGO synapse annotation of Bcas1
GO-CAM causal activity model. Organism: Rattus norvegicus.
Rationale: Fig.5: " Localization of the PMES-2 protein in a subcellular fraction" - "The immunoreactivity for the PMES-2 was detected in forebrain homogenate, synaptosome fraction, Triton-solubilized fraction (the supernatant of the fourth centrifuge) and PSD fraction at 42 kDa (Fig. 5B). " 23/3/2018 Pim - The WB looks so shady (could not reliably identify the PSD lane) that I did not annotate to PSD.. Experimental description: - "The forebrains of 3-week-old Sprague-Dawley rats under anesthesia were dissected..."

Annotated activities:
1. activity of Bcas1 [cell fractionation, immunodetection assay, qualitative western immunoblotting: PMID 12427555]
   occurs in: synapse (part of forebrain) [PMID 12427555]

Gene products: Bcas1